ribonucleoside-triphosphate reductase (thioredoxin)
EC 1.17.4.2
Class: Oxidoreductases > Acting on CH or CH2 groups > With a disulfide as acceptor
Systematic name: 2'-deoxyribonucleoside-5'-triphosphate:thioredoxin-disulfide 2'-oxidoreductase
Also called: ribonucleotide reductase (ambiguous); 2'-deoxyribonucleoside-triphosphate:oxidized-thioredoxin 2'-oxidoreductase

Reaction:
* 2'-deoxyribonucleoside 5'-triphosphate + thioredoxin disulfide + H2O = ribonucleoside 5'-triphosphate + thioredoxin

Reactions in KEGG:
* dATP + Thioredoxin disulfide + H2O <=> ATP + Thioredoxin (R02014)
* dGTP + Thioredoxin disulfide + H2O <=> GTP + Thioredoxin (R02020)
* dCTP + Thioredoxin disulfide + H2O <=> CTP + Thioredoxin (R02022)
* dUTP + Thioredoxin disulfide + H2O <=> UTP + Thioredoxin (R02023)
* Deoxynucleoside triphosphate + Thioredoxin disulfide + H2O <=> Ribonucleoside triphosphate + Thioredoxin (R04315)

Substrates:
* 2'-deoxyribonucleoside 5'-triphosphate; thioredoxin disulfide; H2O

Products:
* ribonucleoside 5'-triphosphate; thioredoxin

Pathways:
* Purine metabolism (map00230)
* Pyrimidine metabolism (map00240)
* Metabolic pathways (map01100)

Comment:
* The enzyme, characterized from the bacterium Lactobacillus leichmannii, is similar to class II ribonucleoside-diphosphate reductase (cf. EC 1.17.4.1). However, it is specific for the triphosphate versions of its substrates. The enzyme contains an adenosylcobalamin cofactor that is involved in generation of a transient thiyl (sulfanyl) radical on a cysteine residue. This radical attacks the substrate, forming a ribonucleotide 3'-radical, followed by water loss to form a ketyl (alpha-oxoalkyl) radical. The ketyl radical is reduced to 3'-keto-deoxynucleotide concomitant with formation of a disulfide anion radical between two cysteine residues. A proton-coupled electron-transfer from the disulfide radical to the substrate generates a 3'-deoxynucleotide radical, and the final product is formed when the hydrogen atom that was initially removed from the 3'-position of the nucleotide by the thiyl radical is returned to the same position. The disulfide bridge is reduced by the action of thioredoxin. cf. EC 1.1.98.6, ribonucleoside-triphosphate reductase (formate).

Orthologs:
* ribonucleoside-triphosphate reductase (thioredoxin) (rtpR, K00527)
* ribonucleotide reductase, class II (nrdJ, K00524)

History:
* EC 1.17.4.2 created 1972, modified 2017

References:
* BLAKLEY RL. COBAMIDES AND RIBONUCLEOTIDE REDUCTION. I. COBAMIDE STIMULATION OF RIBONUCLEOTIDE REDUCTION IN EXTRACTS OF LACTOBACILLUS LEICHMANNII. J Biol Chem 240:2173-80 (1965) PMID:14299643
* Goulian M and Beck WS. Purification and properties of cobamide-dependent ribonucleotide reductase from Lactobacillus leichmannii. J Biol Chem 241:4233-42 (1966) PMID:5924645
* Stubbe J et al. On the mechanism of ribonucleoside triphosphate reductase from Lactobacillus leichmannii. Evidence for 3' C--H bond cleavage. J Biol Chem 256:4843-6 (1981) PMID:7014560
* Ashley GW et al. The mechanism of Lactobacillus leichmannii ribonucleotide reductase. Evidence for 3' carbon-hydrogen bond cleavage and a unique role for coenzyme B12. J Biol Chem 261:3958-64 (1986) PMID:3512563
* Lawrence CC and Stubbe J. The function of adenosylcobalamin in the mechanism of ribonucleoside triphosphate reductase from Lactobacillus leichmannii. Curr Opin Chem Biol 2:650-5 (1998) PMID:9818192
* Licht SS et al. Studies on the catalysis of carbon-cobalt bond homolysis by ribonucleoside triphosphate reductase: evidence for concerted carbon-cobalt bond homolysis and thiyl radical formation. Biochemistry 38:1221-33 (1999) PMID:9930982
